his-64 (WB:WBGene00001938)
Organism: Caenorhabditis elegans
Type: Gene Ontology causal activity model

Annotated activities:
- his-1 acts in positive regulation of transcription by RNA polymerase II (happens during response to hypoxia; input hsp-16.1) [mutant phenotype: PMID 23229554]